Text mining of the figure suggests these Homo sapiens genes: TLR1, TLR3, TLR4, TLR5, TLR6, TLR8, TLR9, TLR2, TLR7, TLR10, NLRP3, PYCARD, GSDMD, PRKD1

Caption: An overview of mechanisms underlying NLRP3 inflammasome activation. NLRP3 inflammasome activation occurs via two steps: priming and activating. PAMPs and DAMPs, detected by PRRs, trigger the downstream NF‐κB signaling pathway, promoting the transcription of NLRP3 and pro‐IL‐1β. However, several noncoding RNAs such as miR‐223, inhibit the transcription of NLRP3 and pro‐IL‐1β. NLRP3 inflammasome activation has lots of triggers including K+ efflux, Ca2+ mobilization, ER stress, lysosomal leakage and mitochondrial dysfunction. NLRP3 activation is also triggered via several mechanisms involving the Golgi apparatus and ER‐Golgi vesicle trafficking. Dispersed TGN provides a scaffold for NLRP3 puncta formation, promoting the assembly and activation of NLRP3 inflammasome; PtdIns4P serves as the binding site. NLRP3 inflammasome activation induces the cleavage of GSDMD, pro‐IL‐1β, and pro‐IL‐18. NT‐GSDMD forms a pore in the cell membrane, thereby inducing pyroptosis and release of intracellular factors. (DAG, diacylglycerol; DAMP, danger‐associated molecular pattern; ER, endoplasmic reticulum; GSDMD, gasdermin D; NF‐κB, nuclear factor kappa B; NT‐GSDMD, N terminal‐GSDMD; PAMP, pathogen‐associated molecular pattern; PKD, protein kinase D; PRRs, pattern‐recognition receptors; PtdIns4P, phosphatidylinositol‐4‐phosphate; TGN, trans‐Golgi network)
Paper: NLRP3 inflammasome, an immune‐inflammatory target in pathogenesis and treatment of cardiovascular diseases. Yucheng Wang, et al. Clin Transl Med. 2020 Jan-Dec;10(1):91-106. PMC7240865, F1
Pathway figure: An overview of mechanisms underlying NLRP3 inflammasome activation
